AmyB, Cytochrome P40 (MITE MITE0000434; uniprot UPI000898B31C, genpept SDY48146.1)

Organism: Amycolatopsis xylanica
Cluster: Amyxirubin B (MIBiG BGC0002751)
Cofactors: Heme, Fe
A cytochrome P450 monooxygenase, AmyB is responsible for the atropospecific formation of one carbon-carbon and two carbon-nitrogen bonds on precursor peptide

Reaction 1: biaryl bond formation, other. AmyB introduces atropospecific one carbon-carbon and two carbon-nitrogen bonds
  CCC(C)C(NC(=O)C(Cc1ccc(O)cc1)NC(=O)C(N)Cc1c[nH]c2ccccc12)C(=O)NC(Cc1c[nH]c2ccccc12)C(=O)NC(Cc1c[nH]c2ccccc12)C(=O)O => CCC(C)C1NC(=O)C2Cc3ccc(O)c(c3)-n3cc(c4cc(ccc43)C34CC(C(=O)NC(Cc5c[nH]c6ccccc56)C(=O)O)N(C1=O)C3Nc1ccccc14)CC(N)C(=O)N2 (AmyB introduces one C-C and two C-N bonds on the precursor peptide followed by maturation by protease yielding hexapeptide amyxirubin A (AWYIWW) and pentapeptide amyxirubin B (WYIWW)) [intermediate]
  reaction SMARTS: [#6:1]-[#6:2]-[#6:3](-[#6:5](-[#6:33](-[#7:35]-[#6:36](-[#6:47](-[#7:49]-[#6:50](-[#6:61](-[#8:63])=[#8:62])-[#6:51]-[#6:52]1:[#6:60]2:[#6:55](:[#6:56]:[#6:57]:[#6:58]:[#6:59]:2):[#7:54]:[#6:53]:1)=[#8:48])-[#6:37]-[#6:38]1:[#6:46]2:[#6:41](:[#6:42]:[#6:43]:[#6:44]:[#6:45]:2):[#7:40]:[#6:39]:1)=[#8:34])-[#7:6]-[#6:7](-[#6:9](-[#7:18]-[#6:19](-[#6:21](-[#6:23]-[#6:24]1:[#6:32]2:[#6:27](:[#6:28]:[#6:29]:[#6:30]:[#6:31]:2):[#7:26]:[#6:25]:1)-[#7:22])=[#8:20])-[#6:10]-[#6:11]1:[#6:17]:[#6:16]:[#6:14](-[#8:15]):[#6:13]:[#6:12]:1)=[#8:8])-[#6:4]>>[#6:1]-[#6:2]-[#6:3](-[#6:5]1-[#6:33](=[#8:34])-[#7:35]2-[#6:39]3-[#7:40]-[#6:41]4:[#6:46](-[#6:38]-3(-[#6:37]-[#6:36]-2-[#6:47](-[#7:49]-[#6:50](-[#6:61](-[#8:63])=[#8:62])-[#6:51]-[#6:52]2:[#6:60]3:[#6:55](:[#6:56]:[#6:57]:[#6:58]:[#6:59]:3):[#7:54]:[#6:53]:2)=[#8:48])-[#6:30]2:[#6:29]:[#6:28]:[#6:27]3:[#7:26]5:[#6:25]:[#6:24](-[#6:23]-[#6:21](-[#6:19](-[#7:18]-[#6:9](-[#6:10]-[#6:11]6:[#6:12]:[#6:13]-5:[#6:14](-[#8:15]):[#6:16]:[#6:17]:6)-[#6:7](=[#8:8])-[#7:6]-1)=[#8:20])-[#7:22]):[#6:32]:3:[#6:31]:2):[#6:45]:[#6:44]:[#6:43]:[#6:42]:4)-[#6:4]
  evidence: Heterologous expression; doi:10.1002/anie.202208361

References: doi:10.1002/anie.202208361